The Therapeutic GADD45B/MKK7-Targeting Strategy in CancerDepicted is the crosstalk between the NFKB and JNK pathways promoting the survival of cancer cells and cells exposed to inflammatory stimuli
Cancer-Selective Targeting of the NF-κB Survival Pathway with GADD45β/MKK7 Inhibitors. Laura Tornatore, et al. Cancer Cell. 2014 Oct 13;26(4):495-508. PMC4197335, F8

Schematic Representation of the Therapeutic GADD45β/MKK7-Targeting Strategy in CancerDepicted is the crosstalk between the NF-κB and JNK pathways promoting the survival of cancer cells and cells exposed to inflammatory stimuli. Also illustrated is the NF-κB-dependent, Gadd45β/MKK7-mediated mechanism suppressing apoptotic JNK signaling in MM cells. Our therapeutic strategy to block the NF-κB survival function in a cancer-selective manner with DTP3 (green) is compared with conventional therapeutic approaches (e.g., IKKβ and proteasome inhibitors; red) also aimed at inhibiting the NF-κB pathway in cancer. MAP3Ks, mitogen-activated protein kinase kinase kinases; ROS, reactive oxygen species.

Candidate Homo sapiens genes, from OCR of the figure and alias matching: MAPK8, GADD45B, IKBKG, IKBKB, MAPK10, MAP2K7, CHUK, MAPK9, NFKB1, NFKBIA
